# Naringin chalcone <=> Naringin
KEGG reaction R08024

## Equation
Naringin chalcone <=> Naringin

## Compounds
- Naringin (C09789, C27H32O14)
- Naringin chalcone (C16423, C27H32O14)

## Substrate-product pairs
- Naringin / Naringin chalcone (RC00718)

## Comment
- enzymes involved: naringin chalcone cyclase (NCC)
